Relations of Homo sapiens FERMT3 in Comparative Toxicogenomics Database, through Pathway Commons

FERMT3 is affected by (+)-catechin [PMID 24763279]; Arsenic [PMID 25304211]; Arsenic Trioxide [PMID 15894607]; Delta(9)-tetrahydrocannabinol [PMID 29691375]; acrylamide [PMID 32763439]; all-trans-retinoic acid [PMID 15894607, 33167477]; aristolochic acid A [PMID 33212167]; benzo[a]pyrene [PMID 22316170, 27901495]; benzo[e]pyrene [PMID 30157460]; bisphenol A [PMID 31601247]; calcitriol [PMID 26485663]; cisplatin [PMID 27392435, 27594783]; copper(II) sulfate [PMID 19549813]; diuron [PMID 35967413]; entinostat [PMID 27188386]; methapyrilene [PMID 30157460]; nickel atom [PMID 25583101]; sunitinib [PMID 31533062]; triclosan [PMID 34523531]; valproic acid [PMID 29154799].